RHEB (Ras homolog enriched in brain)
Signalling relations curated in SPIKE. Organism: Homo sapiens.

- Member of: FRAP1-RHEB (complex); Activated mTORC1 (complex)
- Upstream: TSC2 inhibits (-) RHEB by physical interaction [Inoki 2003, PMID 12869586] [Zhang 2003, PMID 12771962]
- Upstream: TSC1-TSC2 inhibits (-) RHEB. The TSC1/TSC2 heterodimer, through a critical GTPase activating protein (GAP) domain located in TSC2, facilitates the hydrolysis GTP to GDP and switches Rheb from an active GTP-boundstate to an inactive GDP-bound state, and thus inhibits the
function of mTOR [Wu 2007, PMID 18075516]
- Upstream: GAPDH inhibits (-) RHEB by physical interaction [Lee 2009, PMID 19451232]
- Upstream: BNIP3 inhibits (-) the regulation of MTOR by RHEB by physical interaction, acting on RHEB [Burton 2009, PMID 19136941]
- Downstream: RHEB activates (+) MTOR by physical interaction [Wu 2007, PMID 18075516]
- Downstream: RHEB activates (+) MLST8 by physical interaction [Kim 2003, PMID 12718876]
- Downstream: RHEB inhibits (-) FKBP8 by physical interaction [Bai 2007, PMID 17991864]
- Interacts with: GAPDH (IP) [PMID 19451232]; MTOR [PMID 15854902, 16098514]; RAF1 (IP) [PMID 16189514, 19222999]; PDE6D (IP) [PMID 16189514]